Kinetic measurements of one enzymatic reaction
Burkholderia xenovorans: 2,6-dioxo-6-phenylhexa-3-enoate hydrolase (EC 3.7.1.8). Source: Purification and Preliminary Characterization of a Serine Hydrolase Involved in the Microbial Degradation of Polychlorinated Biphenyls (PMID 9722515).
  forward direction; rate law Michaelis-Menten; recombinant; pH 7.5, 24.9 °C; concentration(2-Hydroxy-6-oxo-6-methyl-2,4-dienoate) 1e-05 M, Km(2-Hydroxy-6-oxo-6-methyl-2,4-dienoate) 3.5e-05 ± 2e-06 M, kcat 0.3 ± 0.008 s^-1, kcat/Km(2-Hydroxy-6-oxo-6-methyl-2,4-dienoate) 8600 ± 300 M^-1 s^-1
Pseudomonas putida: Carboxylic ester hydrolases (EC 3.1.1), todF (P23133). Source: Purification and Preliminary Characterization of a Serine Hydrolase Involved in the Microbial Degradation of Polychlorinated Biphenyls (PMID 9722515).
  forward direction; rate law Michaelis-Menten; recombinant; pH 7.5, 24.9 °C; Km(2-Hydroxy-6-oxo-6-methyl-2,4-dienoate) 1.7e-05 ± 6e-07 M, kcat/Km(2-Hydroxy-6-oxo-6-methyl-2,4-dienoate) 2e+06 ± 5e+04 M^-1 s^-1, kcat 35 ± 0.5 s^-1, concentration(2-Hydroxy-6-oxo-6-methyl-2,4-dienoate) 1e-05 M

Reaction: H2O + 2-Hydroxy-6-oxo-6-methyl-2,4-dienoate <-> Acetate + 2-Hydroxy-2,4-pentadienoate (SABIO-RK)